A human signalling or metabolic network element (an asterisk marks a variant)

Definition
HCRT -> HCRTR1/2 -> GNAQ,GNA11/14/15,GNAS,GNAI

Steps
Step 1: HCRT activates HCRTR1/2 (HCRTR1, HCRTR2).
Step 2: HCRTR1/2 activates GNAQ,GNA11/14/15,GNAS,GNAI (GNAQ, GNA11, GNA14, GNA15, GNAS, GNAI1, GNAI2, GNAI3).

Genes
HCRT; hypocretin neuropeptide precursor (GeneID 3060)
HCRTR1; hypocretin receptor 1 (GeneID 3061)
HCRTR2; hypocretin receptor 2 (GeneID 3062)
GNAQ; G protein subunit alpha q (GeneID 2776)
GNA11; G protein subunit alpha 11 (GeneID 2767)
GNA14; G protein subunit alpha 14 (GeneID 9630)
GNA15; G protein subunit alpha 15 (GeneID 2769)
GNAS; GNAS complex locus (GeneID 2778)
GNAI1; G protein subunit alpha i1 (GeneID 2770)
GNAI2; G protein subunit alpha i2 (GeneID 2771)
GNAI3; G protein subunit alpha i3 (GeneID 2773)

This network is HCRT-HCRTR signaling pathway.
KEGG network element N01794, Homo sapiens
Type: Reference

Network maps
Hormone/cytokine signaling (nt06325)

References
Wang C et al. The Orexin/Receptor System: Molecular Mechanism and Therapeutic Potential for Neurological Diseases. Front Mol Neurosci 11:220 (2018) doi:10.3389/fnmol.2018.00220
